MNXR134644: R06438

Reaction: dTDP-4-dehydro-6-deoxy-alpha-D-allose (MNXM7334) = dTDP-6-deoxy-alpha-D-allose (MNXM7335)
Not balanced or not checked.
Compounds:
- dTDP-4-dehydro-6-deoxy-alpha-D-allose (MNXM7334; chebi:76253), C16H22N2O15P2, charge -2, SMILES CC1=CN([C@H]2C[C@H](O)[C@@H](COP(=O)([O-])OP(=O)([O-])O[C@H]3O[C@H](C)C(=O)[C@@H](O)[C@H]3O)O2)C(=O)NC1=O
- dTDP-6-deoxy-alpha-D-allose (MNXM7335; chebi:74143), C16H24N2O15P2, charge -2, SMILES CC1=CN([C@H]2C[C@H](O)[C@@H](COP(=O)([O-])OP(=O)([O-])O[C@H]3O[C@H](C)[C@@H](O)[C@@H](O)[C@H]3O)O2)C(=O)NC1=O

The same reaction in each source database:
- ModelSEED rxn04300 (R06438): 2 H+ + dTDP-4-oxo-6-deoxy-D-allose = dTDP-6-deoxy-D-allose
